EC 3.5.1.72: D-benzoylarginine-4-nitroanilide amidase

Class: Hydrolases (EC 3.-.-.-) > Acting on carbon-nitrogen bonds, other than peptide bonds (EC 3.5.-.-) > In linear amides (EC 3.5.1.-)
Reaction catalysed:
- N(2)-benzoyl-D-arginine-4-nitroanilide + H2O = N(2)-benzoyl-D-arginine + 4-nitroaniline + H(+)
Rhea reactions: N(2)-benzoyl-D-arginine-4-nitroanilide + H2O = N(2)-benzoyl-D-arginine + 4-nitroaniline + H(+) (RHEA:14421)
